1-(4-Hydroxy-2-methylpyrimid-5-ylmethyl)-3-(beta-hydroxyethyl)-2-methylpyridinium bromide
KEGG compound C04908
Also called: Oxypyrithiamine bromide; Oxypyrithiamine

Properties:
Formula: C14H18N3O2. Br
Exact mass: 339.0582
Mol weight: 340.22

Reactions:
1-(4-Amino-2-methylpyrimid-5-ylmethyl)-3-(beta-hydroxyethyl)-2-methylpyridinium bromide + H2O <=> 1-(4-Hydroxy-2-methylpyrimid-5-ylmethyl)-3-(beta-hydroxyethyl)-2-methylpyridinium bromide + Ammonia (R04641, EC 3.5.4.20)

Cross-references:
PubChem: 7458
ChEBI: 16986
J-GLOBAL: J2.760.289D
